ALG8 deficiency
KEGG variant 79053v1, Homo sapiens
Type: Loss of function
Gene: ALG8  ALG8 alpha-1,3-glucosyltransferase

[Variations]
  mutations; OmimVar: 608103

[Networks]
  N-Glycan biosynthesis (nt06015)

[Diseases]
  Congenital disorders of glycosylation type I (H00118)

[References]
  Chantret I et al. A deficiency in dolichyl-P-glucose:Glc1Man9GlcNAc2-PP-dolichyl alpha3-glucosyltransferase defines a new subtype of congenital disorders of glycosylation. J Biol Chem 278:9962-71 (2003) doi:10.1074/jbc.M211950200
